Organism: Pseudomonas aeruginosa PAO1
Source: PAMDB

Proteins:
Phosphoenolpyruvate carboxylase (ppc, PA3687); Carbonic anhydrase 2 (can, PA4676); Carbonic anhydrase 1 (cynT, PA2053); probable carbonic anhydrase (PA0102)

Metabolites:
H+; CO2; H2O; oxaloacetate; phosphate; phosphoenolpyruvate; hydrogen+carbonate

Pathway: CO 2 fixation into oxaloacetate (anapleurotic) (PWYQT-4429)